Diagram illustrating the proposed effects of celastrol on PI3K/Akt/mTOR and NF‐KB signaling pathways
Antitumor activity of celastrol by inhibition of proliferation, invasion, and migration in cholangiocarcinoma via PTEN/PI3K/Akt pathway. Biqiang Zhu, et al. Cancer Med. 2020 Jan;9(2):783-796. PMC6970044, Figure 8

Diagram illustrating the proposed effects of celastrol on PI3K/Akt/mTOR and NF‐κB signaling pathways
